Organism: Bacillus subtilis 168
Source: DBTBS 4.1
Positions: relative to the transcription start

Activated targets (2):
Operon rocABC
  - rocA, delta-1-pyrroline-5 carboxylate dehydrogenase: SigL promoter, site CTTGCATTTTTATTCATAT at -18:+1, Klingel U, et al. (1995): GS FT
Operon rocDEF
  - rocD, ornithine aminotransferase: SigL promoter, site CTTGCATTTATATAAAGGG at -18:+1, Miller CM, et al. (1997): GS FT

Repressed targets (1):
Operon argCJBD-carAB-argF
  - argC, N-acetylglutamate gamma-semialdehyde dehydrogenase: SigA promoter, site AATGAATAAAAATATTAA at -61:-44, Czaplewski LG, et al. (1992): GS FT; Smith MC, et al. (1986): Mung-bean nuclease mapping; SigA promoter, site AATTAATTTTTATTCAT at -31:-14, Czaplewski LG, et al. (1992): GS FT; Smith MC, et al. (1986): Mung-bean nuclease mapping; SigA promoter, site ATGCATACTTTATTCATC at +116:+133, Czaplewski LG, et al. (1992): GS FT; Smith MC, et al. (1986): Mung-bean nuclease mapping

Regulon: AhrC regulon
novel mode of DNA recognition; represses the arginine biosynthesis genes and activates the arginine catabolism genes; positive role of AhrC may involve protein-protein interaction with RocR.
Factor type: ArgR (Unique)
Consensus sequence: CATGAATAAAAATg/tCAAg/t (compiled consensus)
